MNXR178261: RXN-7610.x

Reaction: urate (MNXM1105965) + O2 (MNXM735438) = CO2 (MNXM13) + H2O2 (MNXM732620) + allantoin (MNXM738834)
Not balanced or not checked.
Compounds:
- urate (MNXM1105965; chebi:17775), C5H4N4O3, charge 0, SMILES O=C1NC(=O)C2=C(N1)NC(=O)N2
- O2 (MNXM735438; chebi:15379), O2, charge 0, SMILES O=O
- CO2 (MNXM13; chebi:16526), CO2, charge 0, SMILES O=C=O
- H2O2 (MNXM732620; chebi:16240), H2O2, charge 0, SMILES [H]OO[H]
- allantoin (MNXM738834; chebi:15676), C4H6N4O3, charge 0, SMILES NC(=O)NC1NC(=O)NC1=O
EC numbers: 1.7.3.3 (factor independent urate hydroxylase)

The same reaction in each source database:
- ModelSEED rxn28343 (RXN-7610.x): O2 + Urate = CO2 + H2O2 + Allantoin
- ModelSEED rxn30909 (RXN-7610; reac_942): O2 + Urate = CO2 + H2O2 + Allantoin
